Organism: Bacillus amyloliquefaciens FZB42
Source: RegPrecise 3
Regulator type: Transcription factor
Regulation mode: repressor
Size: 8 genes in 4 operons
Method: comparative genomics reconstruction; positions are relative to the first gene's start codon

Regulated operons:
- yjlC-ndh. Site: ATTGTGCATGAATTCACAAT at -110 (score 6). Genes: yjlC (RBAM_012360): Hypothetical protein; ndh (RBAM_012370): NADH dehydrogenase (EC 1.6.99.3).
- ydbI. Site: TTTGTTATATAATTTACAAT at -73 (score 5.1). Genes: ydbI (RBAM_004810): Putative integral inner membrane protein.
- ldh. Sites: TTTGTGAAGTATTGCACAAT at -82 (score 6.3); AATGTGAAATACTTCACAAG at -59 (score 5.6). Genes: ldh (RBAM_003290): L-lactate dehydrogenase (EC 1.1.1.27).
- cydA-cydB-cydC-cydD. Sites: TTTGTGAAACATTGAGCAAA at -106 (score 5.5); TTTGTGAAATACCGAGCAAT at -76 (score 5); TTTGTGAAATGTTGAGCAAT at -44 (score 5.5). Genes: cydA (RBAM_036010): Cytochrome d ubiquinol oxidase subunit I (EC 1.10.3.-); cydB (RBAM_036000): Cytochrome d ubiquinol oxidase subunit II (EC 1.10.3.-); cydC (RBAM_035990): ABC membrane transporter (ATP-binding protein) required for cytochrome bd function; cydD (RBAM_035980): ABC membrane transporter (ATP-binding protein) required for cytochrome bd function.

Regulon: Rex regulon
Biological process: Energy metabolism
Effector: NADH
Regulator family: Rex
Regulator locus tag: RBAM_006420
Regulog: Rex - Bacillales
